Deoxy-uridine + Orthophosphate = 2-Deoxy-D-ribose 1-phosphate + Uracil ( Pyrimidine Nucleotides and Nucleosides metabolism )

Organism: Homo sapiens
Source: INOH (Pathway Commons 12) MI0031371

Steps:

Step 1. Transference
Reaction: 2-Deoxy-D-ribose 1-phosphate + Uracil <=> Orthophosphate + Deoxy-uridine
Takes place in: cell
Enzyme or catalyst: ECGF1 (TYMP)
Where:
  Deoxy-uridine = 2'-deoxyuridine
Follows, from another pathway: NADP+ + 5,6-Dihydro-uracil = NADPH + Uracil ( Pyrimidine Nucleotides and Nucleosides metabolism ); Uridine + Orthophosphate = Uracil + D-Ribose 1-phosphate ( Pyrimidine Nucleotides and Nucleosides metabolism )

Members (1): TYMP